Pathway figure: Analysis of Phytohormone Signal Transduction in Sophora alopecuroides under Salt Stress
Paper: Analysis of Phytohormone Signal Transduction in Sophora alopecuroides under Salt Stress. Youcheng Zhu, et al. Int J Mol Sci. 2021 Jul;22(14):7313. PMC8304577, F9
Candidate Homo sapiens genes, from OCR of the figure and alias matching: PDHB, PDC, BHMT2, CTH, DLAT, TARP, HMGCR, MVK, CHM, EBP, MVD, GAPDH, DES

Caption: Overview of phytohormone biosynthetic pathway. Red represents the upregulated expression of the corresponding DEGs under salt stress, green represents the downregulated expression of DEGs, and black represents the presence of both upregulated and downregulated DEGs. The corresponding expression level of each DEG is shown in . AUX, auxin; trpB, tryptophan synthase beta chain; 4CL, 4-coumarate-CoA ligase; ACAA1, acetyl-CoA acyltransferase 1; ACOX1, acyl-CoA oxidase; ADT, arogenate/prephenate dehydratase; ADT, PDT arogenate/prephenate dehydratase; AOC, allene oxide cyclase; AOG, abscisate beta-glucosyltransferase; atoB, acetyl-CoA C-acetyltransferase; AUX, auxin; BHMT2, homocysteine S-methyltransferase; CDK2, cyclin-dependent kinase 2; CHI, chalcone isomerase; CHM, chorismate mutase; CHS, chalcone synthase; CKS1, cyclin-dependent kinase regulatory subunit CKS1; crtZ, beta-carotene 3-hydroxylase; CTH, cystathionine gamma-lyase; CYP73A, trans-cinnamate 4-monooxygenase; CYP85A1, brassinosteroid-6-oxidase 1; CYP90B1, steroid 22-alpha-hydroxylase; CYP93C, 2-hydroxyisoflavanone synthase; cysE, serine O-acetyltransferase; cysK, cysteine synthase A; DLAT, pyruvate dehydrogenase E2 component (dihydrolipoamide acetyltransferase); DLD, dihydrolipoamide dehydrogenase; DMAPP, dimethylally-PP; DWF1, delta24-sterol reductase; dxs, 1-deoxy-d-xylulose-5-phosphate synthase; EBP, cholestenol delta-isomerase; ECDS, ent-copalyl diphosphate synthase; FDFT1, farnesyl-diphosphate farnesyltransferase; GAPDH, glyceraldehyde 3-phosphate dehydrogenase; gapN, glyceraldehyde-3-phosphate dehydrogenase (NADP+); gcpE, (E)-4-hydroxy-3-methylbut-2-enyl-diphosphate synthase; GGPS, geranylgeranyl diphosphate synthase, type II; gpmB, probable phosphoglycerate mutase; HMGCR, hydroxymethylglutaryl-CoA reductase (NADPH); ispH, 4-hydroxy-3-methylbut-2-en-1-yl diphosphate reductase; ispS, isoprene synthase; LED, leucoanthocyanidin dioxygenase; LOX2S, lipoxygenase; metK, S-adenosylmethionine synthetase; MPK6, mitogen-activated protein kinase 6; MVD, diphosphomevalonate decarboxylase; MVK, mevalonate kinase; NCED, 9-cis-epoxycarotenoid dioxygenase; OPCL1, OPC-8:0 CoA ligase 1; OPR, 12-oxophytodienoic acid reductase; pckA, phosphoenolpyruvate carboxykinase (ATP); PDC, pyruvate decarboxylase; PDHA, pyruvate dehydrogenase E1 component alpha subunit; PDHB, pyruvate dehydrogenase E1 component beta subunit; PGK, phosphoglycerate kinase; PK, pyruvate kinase; SMO2, 4-alpha-methyl-delta7-sterol-4alpha-methyl oxidase; SMT1, sterol 24-C-methyltransferase; TAA1, l-tryptophan-pyruvate aminotransferase; TAT, tyrosine aminotransferase; TGL4, TAG lipase/steryl ester hydrolase/phospholipase A2/LPA acyltransferase; trpB, tryptophan synthase beta chain; UGT74B1, N-hydroxythioamide S-beta-glucosyltransferase; ZEP, zeaxanthin epoxidase.
